# Cytochrome c oxidase assembly protein COX11, mitochondrial (gene COX11, UniProt Q9Y6N1, HMDBP08242, locus 17q22)

Organism: Homo sapiens
Location: Single-pass membrane protein; Mitochondrion inner membrane; Intermembrane side
General function: Involved in copper ion binding
Specific function: Exerts its effect at some terminal stage of cytochrome c oxidase synthesis, probably by being involved in the insertion of the copper B into subunit I
Domains: CtaG_Cox11 (PF04442)

## Associated metabolites
Copper

## Gene Ontology
Function: copper ion binding; ion binding; transition metal ion binding; binding; metal ion binding; cation binding

## References
PMID 15489334, PMID 9110174, PMID 9878253, PMID 15840172